Pathway figure: JNK (C-Jun N-terminal kinase) substrates that regulate the mitochondrial apoptotic pathway
Paper: Understanding MAPK Signaling Pathways in Apoptosis. Jicheng Yue, et al. Int J Mol Sci. 2020 Apr;21(7):2346. PMC7177758, F1
Candidate Homo sapiens genes, from OCR of the figure and alias matching: BAD, BMF, ITCH

Caption: JNK (C-Jun N-terminal kinase) substrates that regulate the mitochondrial apoptotic pathway. JNK can have pro-apoptotic effects through direct phosphorylation of Bcl-2 (B-cell lymphoma 2) family members. The phosphorylation of Bax (Bcl-2-associated X protein) will activate the pro-apoptotic activity of this protein, whereas the phosphorylation of Bcl-2 and Mcl-1 (myeloid cell leukemia 1) will suppress their anti-apoptotic function. Indeed, the direct phosphorylation and activation of Bad (Bcl-2-antagonist of cell death), Bim (Bcl-2-like protein 11), or Bmf (Bcl-2-modifying factor) will inhibit the antiapoptotic effect of Bcl-2. In addition, JNK phosphorylation of 14-3-3 protein induces the release of pro-apoptotic proteins Bax and Bad. JNK phosphorylation of the E3 ubiquitin ligase iTCH (itchy homolog) promotes the degradation of caspase-8 inhibitor c-FLIP (cellular FLICE (FADD-like IL-1β converting enzyme) inhibitory protein), therefore promoting caspase-8 activation and Bid (BH3 interacting-domain death agonist) proteolysis (tBid). JNK, activated by TNFα (tumor necrosis factor alfa), also promotes apoptosis through proteolysis of Bid (jBid) by an unknown protease (X). All these modifications in the Bcl-2 family members induce the release of cytochrome c and/or Smac/DIABLO (second mitochondria-derived activator of caspases/direct inhibitor of apoptosis protein-binding protein with low pI) from the mitochondria and subsequent caspase activation. Symbols used: activation (), inhibition (―•). Pro-apoptotic members of the Bcl-2 family are represented in red and anti-apoptotic members in blue.
